Drug group: Sumatriptan
KEGG drug group DG00836

Class:
Analgesic
DG01484  5-HT1B-receptor agonist
DG01485  5-HT1D-receptor agonist
DG01518  5-HT1B/1D-receptor agonist
DG01943  Triptan
Metabolizing enzyme substrate
DG02917  MAO substrate
DG03178  MAOA substrate

Members:
D00451  Sumatriptan (JAN/USP/INN)  <JP/US>
D00676  Sumatriptan succinate (JAN/USP)  <JP/US>

Comment:
ATC code: N02CC01
